Left side:
- an N(4)-{beta-D-Gal-(1->4)-beta-D-GlcNAc-(1->2)-alpha-D-Man-(1->3)-[beta-D-GlcNAc-(1->4)]-[alpha-Neu5Ac-(2->6)-beta-D-Gal-(1->4)-beta-D-GlcNAc-(1->2)-alpha-D-Man-(1->6)]-beta-D-Man-(1->4)-beta-D-GlcNAc-(1->4)-[alpha-L-Fuc-(1->6)]-beta-D-GlcNAc}-L-asparaginyl-[protein]: GENERIC:20566; reactive part an N(4)-{beta-D-Gal-(1->4)-beta-D-GlcNAc-(1->2)-alpha-D-Man-(1->3)-[beta-D-GlcNAc-(1->4)]-[alpha-Neu5Ac-(2->6)-beta-D-Gal-(1->4)-beta-D-GlcNAc-(1->2)-alpha-D-Man-(1->6)]-beta-D-Man-(1->4)-beta-D-GlcNAc-(1->4)-[alpha-L-Fuc-(1->6)]-beta-D-GlcNAc}-L-Asn  residue (CHEBI:233505)
- CMP-N-acetyl-beta-neuraminate [CMP-N-acetyl-β-neuraminate(2−)]: CHEBI:57812; formula C20H29N4O16P, charge -2; SMILES CC(=O)N[C@H]1[C@H]([C@H](O)[C@H](O)CO)O[C@](OP(=O)([O-])OC[C@H]2O[C@@H](n3ccc(N)nc3=O)[C@H](O)[C@@H]2O)(C(=O)[O-])C[C@@H]1O
Right side:
- an N(4)-{alpha-Neu5Ac-(2->3)-beta-D-Gal-(1->4)-beta-D-GlcNAc-(1->2)-alpha-D-Man-(1->3)-[beta-D-GlcNAc-(1->4)]-[alpha-Neu5Ac-(2->6)-beta-D-Gal-(1->4)-beta-D-GlcNAc-(1->2)-alpha-D-Man-(1->6)]-beta-D-Man-(1->4)-beta-D-GlcNAc-(1->4)-[alpha-L-Fuc-(1->6)]-beta-D-GlcNAc}-L-asparaginyl-[protein]: GENERIC:20567; reactive part an N(4)-{alpha-Neu5Ac-(2->3)-beta-D-Gal-(1->4)-beta-D-GlcNAc-(1->2)-alpha-D-Man-(1->3)-[beta-D-GlcNAc-(1->4)]-[alpha-Neu5Ac-(2->6)-beta-D-Gal-(1->4)-beta-D-GlcNAc-(1->2)-alpha-D-Man-(1->6)]-beta-D-Man-(1->4)-beta-D-GlcNAc-(1->4)-[alpha-L-Fuc-(1->6)]-beta-D-GlcNAc}-L-Asn residue (CHEBI:234334)
- CMP [cytidine 5'-monophosphate(2−)]: CHEBI:60377; formula C9H12N3O8P, charge -2; SMILES Nc1ccn([C@@H]2O[C@H](COP(=O)([O-])[O-])[C@@H](O)[C@H]2O)c(=O)n1
- H(+) [hydron]: CHEBI:15378; formula H, charge 1; SMILES [H+]
Reaction SMILES (left to right): *N[C@@H](CC(=O)N[C@@H]1O[C@H](CO[C@]2([H])O[C@@H](C)[C@@H](O)[C@@H](O)[C@@H]2O)[C@@H](O[C@@H]2O[C@H](CO)[C@@H](O[C@@H]3O[C@H](CO[C@H]4O[C@H](CO)[C@@H](O)[C@H](O)[C@@H]4O[C@@H]4O[C@H](CO)[C@@H](O[C@@H]5O[C@H](CO[C@]6(C(=O)[O-])C[C@H](O)[C@@H](NC(C)=O)[C@]([H])([C@H](O)[C@H](O)CO)O6)[C@H](O)[C@H](O)[C@H]5O)[C@H](O)[C@H]4NC(C)=O)[C@@H](O[C@@H]4O[C@H](CO)[C@@H](O)[C@H](O)[C@H]4NC(C)=O)[C@H](O[C@H]4O[C@H](CO)[C@@H](O)[C@H](O)[C@@H]4O[C@@H]4O[C@H](CO)[C@@H](O[C@@H]5O[C@H](CO)[C@H](O)[C@H](O)[C@H]5O)[C@H](O)[C@H]4NC(C)=O)[C@@H]3O)[C@H](O)[C@H]2NC(C)=O)[C@H](O)[C@H]1NC(C)=O)C(*)=O.[H][C@@]1([C@H](O)[C@H](O)CO)O[C@](OP(=O)([O-])OC[C@H]2O[C@@H](N3C=CC(N)=NC3=O)[C@H](O)[C@@H]2O)(C(=O)[O-])C[C@H](O)[C@H]1NC(C)=O>>*N[C@@H](CC(=O)N[C@@H]1O[C@H](CO[C@]2([H])O[C@@H](C)[C@@H](O)[C@@H](O)[C@@H]2O)[C@@H](O[C@@H]2O[C@H](CO)[C@@H](O[C@@H]3O[C@H](CO[C@H]4O[C@H](CO)[C@@H](O)[C@H](O)[C@@H]4O[C@@H]4O[C@H](CO)[C@@H](O[C@@H]5O[C@H](CO[C@]6(C(=O)[O-])C[C@H](O)[C@@H](NC(C)=O)[C@]([H])([C@H](O)[C@H](O)CO)O6)[C@H](O)[C@H](O)[C@H]5O)[C@H](O)[C@H]4NC(C)=O)[C@@H](O[C@@H]4O[C@H](CO)[C@@H](O)[C@H](O)[C@H]4NC(C)=O)[C@H](O[C@H]4O[C@H](CO)[C@@H](O)[C@H](O)[C@@H]4O[C@@H]4O[C@H](CO)[C@@H](O[C@@H]5O[C@H](CO)[C@H](O)[C@H](O[C@]6(C(=O)[O-])C[C@H](O)[C@@H](NC(C)=O)[C@]([H])([C@H](O)[C@H](O)CO)O6)[C@H]5O)[C@H](O)[C@H]4NC(C)=O)[C@@H]3O)[C@H](O)[C@H]2NC(C)=O)[C@H](O)[C@H]1NC(C)=O)C(*)=O.NC1=NC(=O)N([C@@H]2O[C@H](COP(=O)([O-])[O-])[C@@H](O)[C@H]2O)C=C1.[H+]
Status: approved, chemically balanced.

Enzymes curated in Swiss-Prot (1 proteins, 1 organisms):
- Homo sapiens (Human): ST3GAL4, CMP-N-acetylneuraminate-beta-galactosamide-alpha-2,3-sialyltransferase 4 (Q11206; physiological direction left-to-right; experimental; PMID:37632720)

Literature: PMID:37632720

These participants make up RHEA:85379: an N(4)-{beta-D-Gal-(1->4)-beta-D-GlcNAc-(1->2)-alpha-D-Man-(1->3)-[beta-D-GlcNAc-(1->4)]-[alpha-Neu5Ac-(2->6)-beta-D-Gal-(1->4)-beta-D-GlcNAc-(1->2)-alpha-D-Man-(1->6)]-beta-D-Man-(1->4)-beta-D-GlcNAc-(1->4)-[alpha-L-Fuc-(1->6)]-beta-D-GlcNAc}-L-asparaginyl-[protein] + CMP-N-acetyl-beta-neuraminate = an N(4)-{alpha-Neu5Ac-(2->3)-beta-D-Gal-(1->4)-beta-D-GlcNAc-(1->2)-alpha-D-Man-(1->3)-[beta-D-GlcNAc-(1->4)]-[alpha-Neu5Ac-(2->6)-beta-D-Gal-(1->4)-beta-D-GlcNAc-(1->2)-alpha-D-Man-(1->6)]-beta-D-Man-(1->4)-beta-D-GlcNAc-(1->4)-[alpha-L-Fuc-(1->6)]-beta-D-GlcNAc}-L-asparaginyl-[protein] + CMP + H(+)
